A biochemical reaction

Equation
Lupan-3beta,20-diol <=> (S)-2,3-Epoxysqualene + H2O

Compounds
H2O (C00001, H2O)
(S)-2,3-Epoxysqualene (C01054, C30H50O)
Lupan-3beta,20-diol (C19863, C30H52O2)

Substrate-product pairs
(S)-2,3-Epoxysqualene / Lupan-3beta,20-diol (RC02627)

Pathways
Sesquiterpenoid and triterpenoid biosynthesis (map00909)

Name of this reaction: (3S)-2,3-epoxy-2,3-dihydrosqualene hydro-lyase (lupan-3beta,20-diol forming)
KEGG reaction R09743

Enzymes
lupan-3beta,20-diol synthase (EC 4.2.1.128)

Orthologs
lupeol synthase 1 (LUP1, K15816): Arabidopsis LUP1

Cross-references
RHEA: 31354
